RHEA:57608: chlorobenzene dihydrodiol dehydrogenase

Enzyme classification: EC 1.3.1.119, chlorobenzene dihydrodiol dehydrogenase
Equation: (1R,2R)-3-chlorocyclohexa-3,5-diene-1,2-diol + NAD(+) = 3-chlorocatechol + NADH + H(+)
Participants:
- (1R,2R)-3-chlorocyclohexa-3,5-diene-1,2-diol: CHEBI:19981; formula C6H7ClO2, charge 0; SMILES O[C@@H]1C=CC=C(Cl)[C@@H]1O
- NAD(+) [NAD(1−)]: CHEBI:57540; formula C21H26N7O14P2, charge -1; SMILES NC(=O)c1ccc[n+]([C@@H]2O[C@H](COP(=O)([O-])OP(=O)([O-])OC[C@H]3O[C@@H](n4cnc5c(N)ncnc54)[C@H](O)[C@@H]3O)[C@@H](O)[C@H]2O)c1
- 3-chlorocatechol: CHEBI:27715; formula C6H5ClO2, charge 0; SMILES Oc1cccc(Cl)c1O
- NADH [NADH(2−)]: CHEBI:57945; formula C21H27N7O14P2, charge -2; SMILES NC(=O)C1=CN([C@@H]2O[C@H](COP(=O)([O-])OP(=O)([O-])OC[C@H]3O[C@@H](n4cnc5c(N)ncnc54)[C@H](O)[C@@H]3O)[C@@H](O)[C@H]2O)C=CC1
- H(+) [hydron]: CHEBI:15378; formula H, charge 1; SMILES [H+]
Reaction SMILES (left to right): O[C@@H]1C=CC=C(Cl)[C@@H]1O.NC(=O)C1=CC=C[N+]([C@@H]2O[C@H](COP(=O)([O-])OP(=O)([O-])OC[C@H]3O[C@@H](N4C=NC5=C4N=CN=C5N)[C@H](O)[C@@H]3O)[C@@H](O)[C@H]2O)=C1>>OC1=CC=CC(Cl)=C1O.NC(=O)C1=CN([C@@H]2O[C@H](COP(=O)([O-])OP(=O)([O-])OC[C@H]3O[C@@H](N4C=NC5=C4N=CN=C5N)[C@H](O)[C@@H]3O)[C@@H](O)[C@H]2O)C=CC1.[H+]
Status: approved, chemically balanced.
Cross-references: MetaCyc RXN-9859; KEGG R06857

Enzymes curated in Swiss-Prot (1 proteins, 1 organisms):
- Cupriavidus sp. (strain PS12): tecB, Chlorobenzene dihydrodiol dehydrogenase (O69264; experimental; PMID:11526005, PMID:15774876)

Literature: PMID:8599538, PMID:11526005, PMID:15774876
